superpathway of rosmarinic acid biosynthesis (MetaCyc pathway)

23 reactions in ModelSEED biochemistry, ordered through shared intermediates.

1. L-Phenylalanine <=> NH3 + (E)-Cinnamate
  L-phenylalanine ammonia-lyase (trans-cinnamate-forming), rxn00495; EC 4.3.1.24, 4.3.1.25, 4.3.1.5; dG'0 -1.0 +/- 0.2 kcal/mol (openTECR)
2. NADPH + O2 + H+ + (E)-Cinnamate => H2O + NADP + 4-Coumarate
  trans-cinnamate,NADPH:oxygen oxidoreductase (4-hydroxylating), rxn01611; EC 1.14.13.11
3. ATP + CoA + 4-Coumarate <=> PPi + AMP + 4-Coumaroyl-CoA
  4-Coumarate:CoA ligase (AMP-forming), rxn01182; EC 6.2.1.12; dG'0 -2.8 +/- 0.4 kcal/mol (eQuilibrator)
4. 4-Coumaroyl-CoA + (R)-3-(4-Hydroxyphenyl)lactate <=> CoA + 4-coumaroyl-4'-hydroxyphenyllactate
  RXN-7626.c, rxn24336; dG'0 -0.3 +/- 0.6 kcal/mol (eQuilibrator)
5. NADPH + O2 + H+ + 4-coumaroyl-4'-hydroxyphenyllactate => H2O + NADP + caffeoyl-4'-hydroxyphenyllactate
  RXN-7628.c, rxn24337
6. NADPH + O2 + H+ + caffeoyl-4'-hydroxyphenyllactate => H2O + NADP + Rosmarinate
  RXN-7629.c, rxn24338
7. Caffeoyl-CoA + R(+)-3,4-dihydroxyphenyllactate <=> CoA + Rosmarinate
  RXN-7633.c, rxn24342; EC 2.3.1.140; dG'0 -1.5 +/- 0.6 kcal/mol (eQuilibrator)
8. 2-Oxoglutarate + L-Tyrosine <=> L-Glutamate + p-hydroxyphenylpyruvate
  L-tyrosine:2-oxoglutarate aminotransferase, rxn00527; EC 2.6.1.1, 2.6.1.5, 2.6.1.57, 2.6.1.9; dG'0 0.1 +/- 0.0 kcal/mol (openTECR)
9. NADH + H+ + p-hydroxyphenylpyruvate => NAD + (R)-3-(4-Hydroxyphenyl)lactate
  (R)-3-(4-hydroxyphenyl)lactate:NAD+ 2-oxidoreductase, rxn02393; EC 1.1.1.110, 1.1.1.222
10. O2 + L-Tyrosine + TETRA-H-BIOPTERIN => L-Dopa + 4alpha-hydroxy-5,6,7,8-tetrahydrobiopterin
  tyrosine 3-monooxygenase, rxn27400; EC 1.14.16.2
11. 2-Oxoglutarate + L-Dopa <=> L-Glutamate + 3-(3,4-Dihydroxyphenyl)pyruvate
  3,4-Dihydroxy-L-phenylalanine:2-oxoglutarate aminotransferase, rxn01496; EC 2.6.1.49; dG'0 -1.6 +/- 0.5 kcal/mol (eQuilibrator)
12. NADPH + H+ + 3-(3,4-Dihydroxyphenyl)pyruvate <=> NADP + R(+)-3,4-dihydroxyphenyllactate
  RXN-7632.c, rxn24341; EC 1.1.1.237; dG'0 -6.4 +/- 0.3 kcal/mol (eQuilibrator)
13. R(+)-3,4-dihydroxyphenyllactate + NAD-P-OR-NOP <=> H+ + 3-(3,4-Dihydroxyphenyl)pyruvate + NADH-P-OR-NOP
  unnamed reaction, rxn48483
14. O2 + L-Tyrosine + Tetrahydrobiopterin => L-Dopa + 4alpha-hydroxy-5,6,7,8-tetrahydrobiopterin
  unnamed reaction, rxn47244; EC 1.14.16.2
15. NADPH + H+ + p-hydroxyphenylpyruvate => NADP + (R)-3-(4-Hydroxyphenyl)lactate
  (R)-3-(4-hydroxyphenyl)lactate:NADP+ 2-oxidoreductase, rxn02395; EC 1.1.1.222
16. H+ + p-hydroxyphenylpyruvate + NADH-P-OR-NOP <=> (R)-3-(4-Hydroxyphenyl)lactate + NAD-P-OR-NOP
  (R)-aromatic lactate dehydrogenase, rxn16869; EC 1.1.1.222, 1.1.1.237
17. NADPH + O2 + H+ + 4-coumaroyl-4'-hydroxyphenyllactate => H2O + NADP + 4-coumaroyl-3',4'-dihydroxyphenyllactate
  RXN-7630.c, rxn24339
18. NADPH + O2 + H+ + 4-coumaroyl-3',4'-dihydroxyphenyllactate => H2O + NADP + Rosmarinate
  RXN-7631.c, rxn24340
19. O2 + Reduced flavin + caffeoyl-4'-hydroxyphenyllactate <=> H2O + H+ + Rosmarinate + Flavin
  unnamed reaction, rxn43075
20. O2 + Reduced flavin + 4-coumaroyl-4'-hydroxyphenyllactate <=> H2O + H+ + Flavin + 4-coumaroyl-3',4'-dihydroxyphenyllactate
  unnamed reaction, rxn43346
21. O2 + Reduced flavin + 4-coumaroyl-3',4'-dihydroxyphenyllactate <=> H2O + H+ + Rosmarinate + Flavin
  unnamed reaction, rxn45232
22. O2 + Reduced flavin + 4-coumaroyl-4'-hydroxyphenyllactate <=> H2O + H+ + Flavin + caffeoyl-4'-hydroxyphenyllactate
  unnamed reaction, rxn47932
23. O2 + (E)-Cinnamate + Reduced flavin <=> H2O + H+ + 4-Coumarate + Flavin
  unnamed reaction, rxn47970; EC 1.14.14.91

Classes: Cinnamate Biosynthesis; Phenylpropanoid Derivative Biosynthesis; Secondary Metabolite Biosynthesis

Contains: 4-hydroxyphenylpyruvate biosynthesis; phenylpropanoid biosynthesis, initial reactions; rosmarinic acid biosynthesis I; rosmarinic acid biosynthesis II